Organism: Ralstonia nicotianae (strain ATCC BAA-1114 / GMI1000) (Ralstonia solanacearum)

Member: Bifunctional protein FolD, gene folD (RSc1596), UniProt Q8XZ10, EC 1.5.1.5, 3.5.4.9
  (6R)-5,10-methylene-5,6,7,8-tetrahydrofolate + NADP(+) = (6R)-5,10-methenyltetrahydrofolate + NADPH [RHEA:22812]
  (6R)-5,10-methenyltetrahydrofolate + H2O = (6R)-10-formyltetrahydrofolate + H(+) [RHEA:23700]
  Evidence for the pathway: by sequence model
Member: Serine hydroxymethyltransferase 1, gene glyA1 (RSc0729), UniProt Q8Y1G1, EC 2.1.2.1
  (6R)-5,10-methylene-5,6,7,8-tetrahydrofolate + glycine + H2O = (6S)-5,6,7,8-tetrahydrofolate + L-serine [RHEA:15481]
  Cofactors: pyridoxal 5'-phosphate
  Location: Cytoplasm
  Evidence for the pathway: by sequence model
Member: Serine hydroxymethyltransferase 2, gene glyA2 (RSp0055), UniProt Q8XTQ1, EC 2.1.2.1
  (6R)-5,10-methylene-5,6,7,8-tetrahydrofolate + glycine + H2O = (6S)-5,6,7,8-tetrahydrofolate + L-serine [RHEA:15481]
  Cofactors: pyridoxal 5'-phosphate
  Location: Cytoplasm
  Evidence for the pathway: by sequence model

Pathway: tetrahydrofolate interconversion (one-carbon metabolism) in Ralstonia nicotianae (strain ATCC BAA-1114 / GMI1000) (Ralstonia solanacearum).
